A compound

Properties:
  Formula: C20H22N8O5
  Exact mass: 454.1713
  Mol weight: 454.44

Pathways:
  Bile secretion (map04976)
  Folate transport and metabolism (map04981)

Name of this compound: Methotrexate
KEGG compound C01937

Comment:
  Same as: D00142

Cross-references:
  CAS: 59-05-2
  PubChem: 5042
  PDB-CCD: MT1[PDBj] MTX[PDBj]
  NIKKAJI: J2.334E
